Text mining of the figure suggests these Homo sapiens genes: RPE, RPIA, HK1, ENO1, ME1, PKM, MDH1, LDHA, GLUD1, GOT1

Caption: RAS-mutant cancer cells are characterized by increased macropinocytosis and uptake of albumen, leading to lysosomal degradation and release of amino acids. RAS-mutant cancer cells also exhibit altered autophagy, leading to degradation of organelles and proteins, and to production of amino acids and other components that support metabolism. Oncogenic K-Ras directs glucose metabolism into biosynthetic pathways in PDAC by upregulating many key enzymes in glycolysis. Oncogenic K-Ras induces nonoxidative PPP flux to fuel increased nucleic acid biosynthesis and activates the hexosamine biosynthesis and glycosylation pathways. PDAC cells also utilize a non-canonical pathway to process glutamine and use it to maintain redox status and support growth. Blue text indicates Ras-dependent gene and/or protein expression, with arrows indicating increased (green) or decreased (red) expression. Enzymes are indicated in italics. Abbreviations used are: Glut1, glucose transporter 1; Hk 1/2, hexokinase 1/2; Pfk1, phosphofructokinase 1; Eno1, enolase 1; Pkm, pyruvate kinase; Ldha, lactate dehydrogenase A; Gfpt1, glucosamine-fructose-6-phosphate aminotransferase-1; GlcN, glucosamine; GlcNAc, N-acetylglucosamine; Rpe, ribulose-5-phosphate-3-epimerase; Rpia, ribulose-5-phosphate isomerase; GLUD1, glutamate dehydrogenase 1; GLS1, glutaminase 1; GOT1/2, aspartate transaminase 1/2; MDH1, malate dehydrogenase 1; ME1, malic enzyme; GSH, glutathione; GSSG, glutathione disulfide; ROS, reactive oxygen species.
Paper: Drugging the undruggable Ras: mission possible?. Adrienne D. Cox, et al. Nat Rev Drug Discov. ;13(11):828-851. PMC4355017, F6
Pathway figure: Drugging the undruggable Ras: mission possible?
